Tetrahydrofolate interconversion in Amoebophilus asiaticus (strain 5a2)

Class: One-carbon metabolism

Member: Bifunctional protein FolD, gene folD (Aasi_0928), UniProt B3ESU1, EC 1.5.1.5, 3.5.4.9
  (6R)-5,10-methylene-5,6,7,8-tetrahydrofolate + NADP(+) = (6R)-5,10-methenyltetrahydrofolate + NADPH [RHEA:22812]
  (6R)-5,10-methenyltetrahydrofolate + H2O = (6R)-10-formyltetrahydrofolate + H(+) [RHEA:23700]
  Evidence for the pathway: by sequence model
Member: Serine hydroxymethyltransferase, gene glyA (Aasi_0275), UniProt B3ER62, EC 2.1.2.1
  (6R)-5,10-methylene-5,6,7,8-tetrahydrofolate + glycine + H2O = (6S)-5,6,7,8-tetrahydrofolate + L-serine [RHEA:15481]
  Cofactors: pyridoxal 5'-phosphate
  Location: Cytoplasm
  Evidence for the pathway: by sequence model
